RHEA:53964: ribostamycin 4-(gamma-L-glutamylamino)-(S)-2-hydroxybutanoate transferase

Enzyme classification: EC 2.3.2.19, ribostamycin 4-(gamma-L-glutamylamino)-(S)-2-hydroxybutanoate transferase
Equation: 4-(gamma-L-glutamylamino)-(2S)-2-hydroxybutanoyl-[BtrI ACP] + ribostamycin = gamma-L-glutamyl-butirosin B + holo-[BtrI ACP] + H(+)
Left side:
- 4-(gamma-L-glutamylamino)-(2S)-2-hydroxybutanoyl-[BtrI ACP]: GENERIC:13743; reactive part O-[S-4-(gamma-L-glutamylamino)-(2S)-2-hydroxybutanoylpantetheine-4'-phosphoryl]serine residue (CHEBI:137999)
- ribostamycin [ribostamycin(4+)]: CHEBI:65028; formula C17H38N4O10, charge 4; SMILES [NH3+]C[C@H]1O[C@H](O[C@H]2[C@H](O[C@@H]3O[C@H](CO)[C@@H](O)[C@H]3O)[C@@H](O)[C@H]([NH3+])C[C@@H]2[NH3+])[C@H]([NH3+])[C@@H](O)[C@@H]1O
Right side:
- gamma-L-glutamyl-butirosin B [γ-L-glutamylbutirosin B(3+)]: CHEBI:65086; formula C26H51N6O15, charge 3; SMILES [NH3+]C[C@H]1O[C@H](O[C@H]2[C@H](O[C@@H]3O[C@H](CO)[C@@H](O)[C@H]3O)[C@@H](O)[C@H](NC(=O)[C@@H](O)CCNC(=O)CC[C@H]([NH3+])C(=O)[O-])C[C@@H]2[NH3+])[C@H]([NH3+])[C@@H](O)[C@@H]1O
- holo-[BtrI ACP]: GENERIC:13741; reactive part O-(pantetheine-4'-phosphoryl)-L-serine residue (CHEBI:64479)
- H(+) [hydron]: CHEBI:15378; formula H, charge 1; SMILES [H+]
Reaction SMILES (left to right): *N[C@@H](COP(=O)([O-])OCC(C)(C)[C@@H](O)C(=O)NCCC(=O)NCCSC(=O)[C@@H](O)CCNC(=O)CC[C@H]([NH3+])C(=O)[O-])C(*)=O.[H][C@@]1(O[C@@H]2[C@@H](O)[C@H]([NH3+])C[C@H]([NH3+])[C@H]2O[C@H]2O[C@H](C[NH3+])[C@@H](O)[C@H](O)[C@H]2[NH3+])O[C@H](CO)[C@@H](O)[C@H]1O>>[NH3+]C[C@H]1O[C@H](O[C@H]2[C@H](O[C@@H]3O[C@H](CO)[C@@H](O)[C@H]3O)[C@@H](O)[C@H](NC(=O)[C@@H](O)CCNC(=O)CC[C@H]([NH3+])C(=O)[O-])C[C@@H]2[NH3+])[C@H]([NH3+])[C@@H](O)[C@@H]1O.*N[C@@H](COP(=O)([O-])OCC(C)(C)[C@@H](O)C(=O)NCCC(=O)NCCS)C(*)=O.[H+]
Status: approved, chemically balanced.
Cross-references: MetaCyc RXN-13217; KEGG R08909

Enzymes curated in Swiss-Prot (1 proteins, 1 organisms):
- Niallia circulans (Bacillus circulans): btrH, Ribostamycin:4-(gamma-L-glutamylamino)-(S)-2-hydroxybutanoyl-[BtrI acyl-carrier protein] 4-(gamma-L-glutamylamino)-(S)-2-hydroxybutanoate transferase (Q4H4E9; experimental; PMID:17462573)

Literature: PMID:17462573
